EC 2.7.1.11: 6-phosphofructokinase (BRENDA) (part 11 of 15)
Reaction: ATP + D-fructose 6-phosphate = ADP + D-fructose 1,6-bisphosphate

Variants:
- PFKA1-deletion strain, constructed by replacement of a chromosomal sequence within an Streptomyces coelicolor cosmid; Streptomyces coelicolor [Borodina 2008]
- PFKA2-deletion strain, constructed by replacement of a chromosomal sequence in a Streptomyces coelicolor cosmid, 2-6fold increased antibiotic production, accumulation of glucose 6-phosphate, changes of intracellular fluxes, no enzyme activity; Streptomyces coelicolor [Borodina 2008]
- PFKA3-deletion strain, constructed by replacement of a chromosomal sequence in a Streptomyces coelicolor cosmid; Streptomyces coelicolor [Borodina 2008]
- construction of a trunctation mutant lacking the first N-terminal 24 amino acids. The inhibiting effect of citrate is abolished in the mutant, and the truncated variant is permanently activated even in the absence of AMP; Homo sapiens [Kloos 2015]
- D127/R252Q (very low activity, unchanged Km for fructose 6-phosphate); Escherichia coli [Zheng 1995]
- D127S (almost no activity); Escherichia coli [Zheng 1995]
- D543A (the mutation causes an increased efficacy of ATP at the inhibitory allosteric binding site. The mutation drastically increases K0.5 for AMP. The activating effect of ADP found in wild type enzyme is completely lost); Homo sapiens [Brueser 2012a]
- D564N (somatic mutation identified in human cancers. Mutant has decreased maximum velocity and affinity for fructose 6-phosphate); Homo sapiens [Webb 2015]
- E190Q (the mutation drastically diminishes the kinetic affinity of this site for Mg2+ and Mn2+); Escherichia coli [Rivas-Pardo 2011]
- E222A/H223A (ability to be allosterically regulated is retained); Escherichia coli [Fenton 2003]
- E657A (mutant has reduced affinity of about 4.5 mM for frucotse 6-phosphate, compared with about 0.8 mM in wild type, and an 2fold decrease in maximum activity); Homo sapiens [Webb 2015]
- F76A (62fold increase in Km for ATP); Escherichia coli [Wang 1999]
- F76W (apparant Kms for ATP, ITP, GTP, CTP and UTP); Escherichia coli [Wang 1999]
- F76Y (apparant Kms for ATP, ITP, GTP, CTP and UTP); Escherichia coli [Wang 1999]
- G150D/L151A (the mutation stabilizes the SaPfk tetramer, with the mutant showing a higher affinity for D-fructose 6-phosphate and higher catalytic activity but less sigmoidal kinetics compared to wild-type enzyme); Staphylococcus aureus [Tian 2018]
- G212V; Geobacillus stearothermophilus [Zhu 1995]
- G212V (inhibition by phosphoenolpyruvate can not be reversed by GDP or ADP, neither ADP nor GDP bind well to the effector site); Geobacillus stearothermophilus [Byrnes 1994]
- H242A (the mutant enzyme shows reduced Km value for ATP and 38.4% residual activity in the presence of 4.5 mM ADP); Homo sapiens [Brueser 2012b]
- H249E (ability to be allosterically regulated is retained, inhibition by phosphoenol pyruvate is lost); Escherichia coli [Fenton 2003]
- I126A (600fold lower affinity for fructose 6-phosphate than wild-type, modestly lower Kcat than wild-type, greater ATP inhibition at pH 6.0 and 7.0 than at pH 8.0); Escherichia coli [Zheng 1992]
- I150V (Km-value for D-fructose 6-phosphate is 1.1fold lower than the wild-type value); Geobacillus stearothermophilus [Whitaker 2016]
- I153V (mutation has a substantial positive impact on the magnitude of inhibition by phosphoenolpyruvate); Geobacillus stearothermophilus [Whitaker 2016]
- I234V (Km-value for D-fructose 6-phosphate is comparable to the wild-type value); Geobacillus stearothermophilus [Whitaker 2016]
- K386A (the mutant enzyme shows increased Km value for ATP and 33.1% residual activity in the presence of 4.5 mM ADP); Homo sapiens [Brueser 2012b]
- K678A (the mutant enzyme shows reduced Km value for ATP. Ki values of ADP and ATP remain unchanged); Homo sapiens [Brueser 2012b]
- K90/91E (surface charge-tag substitution, no change in Km for ATP and K1/2 for fructose 6-phosphate); Geobacillus stearothermophilus [Kimmel 2001]
- L313W (variant behaves similarly to wild type protein); Thermus thermophilus [McGresham 2014]
- L93A (single-point mutant, constructed to destabilize the interface of isoform Pfk2. The mutant is an inactive monomer at protein concentrations below 30 microM. Active dimer formation can be induced by increasing the protein concentration and by addition of its substrate fructose-6-phosphate. Unfolding occurs noncooperatively and the isolated subunit is partially unstructured and marginally stable); Escherichia coli [Ramirez-Sarmiento 2015]
- M169A (142fold lower kcat than wild-type); Escherichia coli [Wang 2001]
- M169A (ability to be allosterically regulated is retained); Escherichia coli [Fenton 2003]
- M169L (6fold lower kcat than wild-type); Escherichia coli [Wang 2001]
- N341A (the mutant enzyme shows reduced Km value for ATP. Ki values of ADP and ATP are significantly reduced in this mutant); Homo sapiens [Brueser 2012b]
- N341A (the mutation results in an increased effect of the inhibitor ATP on enzyme activity); Homo sapiens [Brueser 2012a]
- N341A/R246A/K386A (the mutant enzyme shows reduced Km value for ATP and 21.9% residual activity in the presence of 4.5 mM ADP); Homo sapiens [Brueser 2012b]
- N426S (somatic mutation identified in human cancers. Mutation partially relieves ATP inhibition); Homo sapiens [Webb 2015]
- R111E (apparant Kms for ATP, ITP, GTP, CTP and UTP); Escherichia coli [Wang 1999]
- R11A (apparant Kms for ATP, ITP, GTP, CTP and UTP); Escherichia coli [Wang 1999]
- R162E (ability to be allosterically regulated is retained); Escherichia coli [Fenton 2003]
- R162E (single active site substitution, affinity for fructose 6-phosphate is diminished approx. 3 orders of magnitude relative to that of the wild-type); Geobacillus stearothermophilus [Kimmel 2001]
- R171E (approx. 6% of wild-type catalytic activity); Escherichia coli [Fenton 2003]
- R211E/K213E (allosteric site substitutions); Geobacillus stearothermophilus [Kimmel 2001]
- R243E (ability to be allosterically regulated is retained); Escherichia coli [Fenton 2003]
- R246A (the mutant enzyme shows slightly increased Km value for ATP and 41.7% residual activity in the presence of 4.5 mM ADP); Homo sapiens [Brueser 2012b]
- R246A/K386A (the mutant enzyme shows increased Km value for ATP and 33.2% residual activity in the presence of 4.5 mM ADP); Homo sapiens [Brueser 2012b]
- R252E (allosteric response to MgATP2- is lost, inhibition by phosphoenol pyruvate is lost); Escherichia coli [Fenton 2003]
- R252Q (50fold decrease in Kcat, 1600fold increase in Km for fructose 6-phosphate); Escherichia coli [Zheng 1995]
- R25S (not activated by GDP, pattern of ATP inhibition nearly identical to wild-type); Escherichia coli [Wang 2001]
- R429A (no change in Km for ATP and fructose 6-phosphate, less sensitive to inhibition by ATP); Mus musculus [Kemp 2002]
- R433A (no change in Km for ATP and fructose 6-phosphate, not inhibited by ATP up to 6 mM, Arg433 is probably a component of the inhibitory site for ATP); Mus musculus [Kemp 2002]
- R481D (no alteration in nucleotide binding to inhibitory site, 50% inhibition at 0.4-0.7 mM ATP, 10% of wild-type PFK activation with 0.1 mM fructose 2,6-bisphosphate); Oryctolagus cuniculus [Li 1999]
- R481L (no alteration in nucleotide binding to inhibitory site, 50% inhibition at 0.4-0.7 mM ATP); Oryctolagus cuniculus [Li 1999]
- R48C (somatic mutation identified in human cancers. Residue Arg48 interacts with a bound phosphate ion in the structure, and the mutant shows reduced citrate inhibition); Homo sapiens [Webb 2015]
- R48L (similar specific activity as wild-type, less sensitive to ATP inhibition, not inhibited by citrate and 3-phosphoglycerate); Oryctolagus cuniculus [Li 1999]
- R72E (approx. 0.5% of wild-type catalytic activity); Escherichia coli [Fenton 2003]
- R72H (almost no PFK activity); Escherichia coli [Zheng 1992]
- R77A (apparant Kms for ATP, ITP, GTP, CTP and UTP); Escherichia coli [Wang 1999]
- R77D (apparant Kms for ATP, ITP, GTP, CTP and UTP); Escherichia coli [Wang 1999]
- R77E (apparant Kms for ATP, ITP, GTP, CTP and UTP); Escherichia coli [Wang 1999]
- R77L (apparant Kms for ATP, ITP, GTP, CTP and UTP); Escherichia coli [Wang 1999]
- R82A (20fold increase in Km for ATP); Escherichia coli [Wang 1999]
- R82E (apparant Kms for ATP, ITP, GTP, CTP and UTP); Escherichia coli [Wang 1999]
- S377A (the mutant enzyme shows reduced Km value for ATP. Ki values of ADP and ATP remain unchanged); Homo sapiens [Brueser 2012b]
- S377A/K678A (the mutant enzyme shows reduced Km value for ATP. Ki values of ADP and ATP are significantly reduced in this mutant); Homo sapiens [Brueser 2012b]
- T125A (almost no activity detectable); Escherichia coli [Fenton 2003]
- Y41A (49fold increase in Km for ATP); Escherichia coli [Wang 1999]
- Y41F (apparant Kms for ATP, ITP, GTP, CTP and UTP); Escherichia coli [Wang 1999]
- Y41L (apparant Kms for ATP, ITP, GTP, CTP and UTP); Escherichia coli [Wang 1999]
- Y41W (apparant Kms for ATP, ITP, GTP, CTP and UTP); Escherichia coli [Wang 1999]

Subunits:
- enzyme crystallizes as a dimer representing half of the physiologically active homotetramer; Homo sapiens [Kloos 2014]
- in the absence of substrates PFK2 is a dimer, in the presence of high concentrations of ATP or ATP analogs, this dimer aggregates into a tetramer, aggregation is reversed by adddition of fructose 6-phosphate; Escherichia coli [Kotlarz 1982]
- the isolated subunit has overall higher solvent accessibility than the native dimer, with the exception of residues 240-309, corresponding to most of the beta-meander module. The hydrophobic core of the isolated monomer of Pfk2 is solvent-penetrated in native conditions and the beta-meander module is not affected by monomerizing mutations; Escherichia coli [Ramirez-Sarmiento 2015]
- x * 113000 + x * 98000 + x * 34000, 34000 Da non-covalently complexed protein component seems to be necessary for activity, SDS-PAGE; Komagataella pastoris [Kirchberger 2002]
- x * 119000 + x * 102000, encoded by KLPFK1 and KLPFK2 genes, SDS-PAGE; Kluyveromyces lactis [Bar 1997]
- x * 36500, sedimentation equilibrium centrifugation in 6 M guanidine; Escherichia coli [Bloxham 1973]
- x * 48500, deduced from nucleotide sequence; Amycolatopsis methanolica [Alves 2001]
- x * 49200, calculated from sequence; Arabidopsis thaliana [Mustroph 2007]
- x * 50800, calculated from sequence; Arabidopsis thaliana [Mustroph 2007]
- x * 52000, SDS-PAGE; Thermococcus kodakarensis [Shakir 2020]
- x * 52000, calculated from sequence; Arabidopsis thaliana [Mustroph 2007]
- x * 53500, calculated from sequence; Arabidopsis thaliana [Mustroph 2007]
- x * 53600, calculated from sequence; Arabidopsis thaliana [Mustroph 2007]
- x * 58500, calculated from sequence; Arabidopsis thaliana [Mustroph 2007]
- x * 58600, calculated from sequence; Arabidopsis thaliana [Mustroph 2007]
- x * 74250, L-type PFK; Homo sapiens [Durante 1995]
- x * 76000, SDS-PAGE; Homo sapiens [Layzer 1975]
- x * 78000, SDS-PAGE; Canis lupus familiaris [Kanai 2019c]
- x * 78700, L-type PFK, immunoblot; Mus musculus [Sanchez-Martinez 1997]
- x * 79500, M-type PFK; Homo sapiens [Durante 1995]
- x * 85000, SDS-PAGE; Canis lupus familiaris [Kanai 2019c]
- x * 86000, SDS-PAGE; Canis lupus familiaris [Kanai 2019c]
- x * 86200, M-type PFK, immunoblot; Mus musculus [Sanchez-Martinez 1997]
- x * 87500, c-type PFK, immunoblot; Mus musculus [Sanchez-Martinez 1997]
- x * 92400, deduced from nucleotide sequence; Dictyostelium discoideum [Jagannatha Rao 1999]
- x + 82000, C-type PFK; Homo sapiens [Durante 1995]
- dimer (2 * 37000, isoenzyme PFK2, SDS-PAGE); Escherichia coli [Kotlarz 1982]
- dimer (2 * 50000, SDS-PAGE); Amycolatopsis methanolica [Alves 2001]
- dimer (calmodulin-bound dimers are active and less susceptible to inhibition by allosteric ligands, 5 mM ATP stabilizes phosphofructokinase dimers); Oryctolagus cuniculus [Marinho-Carvalho 2009]
- dimer (the enzyme exists as both an active tetramer and an inactive dimer in solution. Multiple effectors, including pH, ADP, ATP, and adenylyl-imidodiphosphate, cause equilibrium shifts from the tetramer to dimer, whereas the substrate D-fructose 6-phosphate stabilizes tetrameric assembly); Staphylococcus aureus [Tian 2018]
- heterooctamer (x-ray crystallography); Saccharomyces cerevisiae [Banaszak 2011]
- heterotetramer (x-ray crystallography); Oryctolagus cuniculus [Banaszak 2011]
- hexamer (6 * 67000, muscle enzyme, sedimentation equilibrium ultracentrifugation or gel filtration in 6.5 M guanidine); Oryctolagus cuniculus [Bloxham 1973]
- hexamer (6 * 76500, SDS-PAGE); Oncorhynchus mykiss [Su 1992]
- homodimer (2 * 100000, gel filtration); Mus musculus [Nakamura 2010]
- homohexamer (6 * 35000, SDS-PAGE); Haloferax volcanii [Pickl 2014]
- homohexamer (6 * 38000, CTAB-PAGE); Haloferax volcanii [Pickl 2014]
- homohexamer (6 * 86000, apparent molecular weight estimated from SDS-PAGE); Sparus aurata [Mediavilla 2008]
- homotetramer (4 * 34000, SDS-PAGE); Sporolactobacillus inulinus [Zheng 2017]
- homotetramer (4 * 34380, calculated from sequence); Sporolactobacillus inulinus [Zheng 2017]
- homotetramer (x-ray crystallography); Geobacillus stearothermophilus, Escherichia coli [Mosser 2012, Cabrera 2011]
- monomer (1 * 29000, SDS-PAGE); Aeropyrum pernix [Ronimus 2001]
- octamer (8 * 103306, MALDI-TOF mass spectrometry); Schizosaccharomyces pombe [Reuter 2000]
- octamer (8 * 81000, SDS-PAGE); Sparus aurata [Mediavilla 2007]
- octamer (active both as octamer and as tetramer); Bacillus methanolicus [Le 2017]
- octamer (alpha2beta4alpha2 or beta2alpha4beta2, 4 * 118000 + 4 * 112000, SDS-PAGE); Saccharomyces cerevisiae [Hofmann 1982]
- octamer (electron microscopy studies of Pfk1 to characterize the quaternary structure of the enzyme in the active and inhibited states. The molecule can be described as composed of two subdomains, connected by two well-defined densities); Schizosaccharomyces pombe [Benjamin 2007]
- octamer (the structure of Pfk1 (beta2alpha4beta2) in the T-state (generated by incubating the enzyme with saturating amounts of Mg-ATP) is determined by cryo-electron microscopy); Saccharomyces cerevisiae [Barcena 2007]
- octamer (x * 98000 + x * 108000, SDS-PAGE); Saccharomyces cerevisiae [Welch 1981]
- oligomer; Escherichia coli, Solanum acaule, Solanum commersonii, Solanum megistacrolobum [Kruger 1988]
- oligomer (phosphofructokinase-1 assembles into filaments. Negative-stain electron micrographs reveals that filaments are apolar and made of stacked tetramers oriented with exposed catalytic sites positioned along the edge of the polymer); Homo sapiens [Webb 2017]
- oligomer (x * 46300 + x * 49500 + x * 50000 + x * 53000, 4 enzyme forms of different subunit composition, SDS-PAGE with 4 M urea); Solanum tuberosum [Kruger 1988]
- tetramer; Rattus norvegicus, Clostridium pasteurianum, Triticum aestivum [Bloxham 1973, Mahajan 1992]
- tetramer (1 * 92000 + 1 * 88000 + 2 * 86000, SDS-PAGE and densitometric analysis); Bos taurus [Fukushima 1992]
- tetramer (4 * 35000, high speed sedimentation equilibrium centrifugation or PAGE in the presence of 8 M urea or 7 M guanidine); Clostridium pasteurianum [Uyeda 1975]
- tetramer (4 * 35000, isoenzyme PFK1, tetrahedral arranged subunits, SDS-PAGE); Escherichia coli [Bloxham 1973, Kotlarz 1982]
- tetramer (4 * 37000, isoenzyme PFK2, SDS-PAGE in the presence of 1 mM ATP, 5 mM Mg2+); Escherichia coli [Kotlarz 1982]
- tetramer (4 * 49000, SDS-PAGE); Trypanosoma brucei [Cronin 1985]
- tetramer (4 * 50000, SDS-PAGE); Trypanosoma brucei [Nwagwu 1985]
- tetramer (4 * 52000, SDS-PAGE); Spinacia oleracea [Winkler 2007]
- tetramer (4 * 55585, recombinant PFK, MALDI-TOF mass spectrometry); Trypanosoma brucei [Keillor 2003]
- tetramer (4 * 57000, leukoplast PFK, SDS-PAGE); Ricinus communis [Knowles 1990]
- tetramer (4 * 70000, SDS-PAGE, smallest catalytically active form); Monoraphidium minutum [Botha 1990]
- tetramer (4 * 80000); Jaculus orientalis [El Hachimi 1992]
- tetramer (4 * 82000, SDS-PAGE); Lymantria dispar [Valaitis 1992]
- tetramer (4 * 84500, SDS-PAGE); Rattus norvegicus [Khoja 1983]
- tetramer (4 * 90000, SDS-PAGE); Camelus dromedarius [Khoja 1987]
- tetramer (4 * 94600-95000, SDS-PAGE); Ascaris suum [Starling 1982, Harris 1982]
- tetramer (SDS-PAGE); Bombus atratus [Leite 1988]
- tetramer (active both as octamer and as tetramer); Bacillus methanolicus [Le 2017]
- tetramer (alpha4, 4 * 33000, SDS-PAGE); Desulfurococcus amylolyticus [Hansen 2000]
- tetramer (alpha4, 4 * 34000, SDS-PAGE); Thermotoga maritima [Hansen 2002]
- tetramer (alpha4, 4 * 34447, deduced from nucleotide sequence); Thermotoga maritima [Ding 2001]
- tetramer (alpha4, x * 33392, deduced from nucleotide sequence); Aeropyrum pernix [Hansen 2001]
- tetramer (binding of calmodulin to the high affinity site of 6-phosphofructo-1-kinase induces dimerization of the enzyme, but does not inhibit the catalytic activity. Dissociation of the enzyme tetramers induced by calmodulin occurs under very low concentrations of the Ca2+-binding protein and requires Ca2+); Oryctolagus cuniculus [Marinho-Carvalho 2006]
- tetramer (the enzyme exists as both an active tetramer and an inactive dimer in solution. Multiple effectors, including pH, ADP, ATP, and adenylyl-imidodiphosphate, cause equilibrium shifts from the tetramer to dimer, whereas the substrate D-fructose 6-phosphate stabilizes tetrameric assembly); Staphylococcus aureus [Tian 2018]
- tetramer (x * 47200 + x * 42400 + x * 40400, plastid isozyme); Cucumis sativus [Cawood 1988a]
- tetramer (x * 53300 + x * 41500 + x * 39000, cytosolic isozyme); Cucumis sativus [Cawood 1988a]

References:
[Bloxham 1973] Bloxham, D.P.; Lardy, H.A. Phosphofructokinase (1973), The Enzymes, 3rd Ed. (Boyer, P. D. , ed. ), 8, 239-278.
[Mahajan 1992] Mahajan, R.; Singh, R. Properties of ATP-dependent phosphofructokinase from endosperm of developing wheat (Triticum aestivum L.) grains (1992), J. Plant Biochem. Biotechnol., 1, 45-48.
[Valaitis 1992] Valaitis, A.P.; Kemp, R.G. Molecular characterization of 6-phosphofructo-1-kinase purified from Lymantria dispar (1992), Insect Biochem. Mol. Biol., 22, 481-489.
[El Hachimi 1992] El Hachimi, Z.; Tihane, H.; Boissonnet, G.; Benjouad, A.; Desmadril, M.; Yon, J.M. Comparison of muscle phosphofructokinase from euthermic and hibernating Jaculus orientalis: Purification and determination of the quaternary structure (1992), Comp. Biochem. Physiol. B, 102, 507-513.
[Fukushima 1992] Fukushima, E.; Sugiya, H. Purification and characterization of phosphofructokinase in bovine parotid gland (1992), Int. J. Biochem., 24, 1307-1314.
[Cawood 1988a] Cawood, M.C.; Botha, F.C.; Small, J.G.C. Molecular properties of the ATP:D-fructose-6-phosphate 1-phosphotransferase isoenzymes from Cucumis sativus (1988), Plant Cell Physiol., 29, 195-199.
[Khoja 1987] Khoja, S.M.; Rizk, A.M.; Abulgasim, A.O. The purification, characterization and regulatory properties of liver phosphofructokinase in the Arabian one-humped camel (Camelus dromedarius) (1987), Comp. Biochem. Physiol. B, 87, 335-340.
[Kruger 1988] Kruger, N.J.; Hammond, J.B.W.; Burrell, M.M. Molecular characterization of four forms of phosphofructokinase purified from potato tuber (1988), Arch. Biochem. Biophys., 267, 690-700.
[Knowles 1990] Knowles, V.L.; Greyson, M.F.; Dennis, D.T. Characterization of ATP-dependnet fructose 6-phosphate 1-phosphotransferase isozymes from leaf and endosperm tissues of Ricinus communis (1990), Plant Physiol., 92, 155-159.
[Botha 1990] Botha, F.C.; Turpin, D.H. Molecular, kinetic, and immunological properties of the 6-phosphofructokinase from the green alga Selenastrum minutum (1990), Plant Physiol., 93, 871-879.
[Nwagwu 1985] Nwagwu, M.; Grab, D.J.; Yoi, O.M.; Hirumi, H.; Watanabe, M. Phosphofructokinase of Trypanosoma brucei: purification and properties (1985), Biochem. Soc. Trans., 13, 890-891.
[Cronin 1985] Cronin, C.N.; Tipton, K.F. Purification and regulatory properties of phosphofructokinase from Trypanosoma (Trypanozoon) brucei brucei (1985), Biochem. J., 227, 113-124.
[Starling 1982] Starling, J.A.; Allen, B.L.; Kaeini, M.R.; Payne, D.M.; Blytt, H.J.; Hofer, H.W.; Harris, B.G. Phosphofructokinase from Ascaris suum. Purification and properties (1982), J. Biol. Chem., 257, 3795-3800.
[Leite 1988] Leite, A.; Neto, J.A.; Leyton, J.F.; Crivellaro, O.; El-Dorry, H.A. Phosphofructokinase from bumblebee flight muscle. Molecular and catalytic properties and role of the enzyme in regulation of the fructose 6-phosphate/fructose 1,6-bisphosphate cycle (1988), J. Biol. Chem., 263, 17527-17533.
[Harris 1982] Harris, b.G.; Starling, J.A.; Hofer, H.W. Phosphofructokinase from Ascaris suum muscle (1982), Methods Enzymol., 90, 44-49.
[Hofmann 1982] Hofmann, E.; Kopperschläger, G. Phosphofructokinase from yeast (1982), Methods Enzymol., 90, 49-60.
[Kotlarz 1982] Kotlarz, D.; Buc, H. Phosphofructokinases from Escherichia coli (1982), Methods Enzymol., 90, 60-70.
[Khoja 1983] Khoja, S.M.; Beach, N.L.; Kellett, G.L. The isolation and characterization of phosphofructokinase from the epithelial cells of rat small intestine (1983), Biochem. J., 211, 373-379.
[Su 1992] Su, Y.; Storey, K.B. Phosphofructokinase from white muscle of the rainbow trout, Oncorhynchus mykiss: purification and properties (1992), Biochim. Biophys. Acta, 1160, 301-308.
[Welch 1981] Welch, P.; Scopes, R.K. Rapid purification and crystallization of yeast phosphofructokinase (1981), Anal. Biochem., 112, 154-157.
[Byrnes 1994] Byrnes, M.; Zhu, X.; Younathan, E.S.; Chang, S.H. Kinetic characteristics of phosphofructokinase from Bacillus stearothermophilus: MgATP nonallosterically inhibits the enzyme (1994), Biochemistry, 33, 3424-3431.
[Uyeda 1975] Uyeda, K.; Kurooka, S. Phosphofructokinase from Clostridium pasteurianum (1975), Methods Enzymol., 42C, 86-91.
[Layzer 1975] Layzer, R.B. Phosphofructokinase from human erythrocytes (1975), Methods Enzymol., 42C, 110-115.
[Zheng 1992] Zheng, R.L.; Kemp, R.G. The mechanism of ATP inhibition of wild type and mutant phosphofructo-1-kinase from Escherichia coli (1992), J. Biol. Chem., 267, 23640-23645.
[Zhu 1995] Zhu, X.; Byrnes, M.; Nelson, J.W.; Chang, S.H. Role of glycine 212 in the allosteric behavior of phosphofructokinase from Bacillus stearothermophilus (1995), Biochemistry, 34, 2560-2565.
[Durante 1995] Durante, P.; Raleigh, X.; Gomez, M.E.; Campos, G.; Ryder, E. Isozyme analysis of human normal polymorphonuclear leukocyte phosphofructokinase (1995), Biochem. Biophys. Res. Commun., 216, 898-905.
[Bar 1997] Bar, J.; Schellenberger, W.; Kopperschlager, G. Purification and characterization of phosphofructokinase from the yeast Kluyveromyces lactis (1997), Yeast, 13, 1309-1317.
[Sanchez-Martinez 1997] Sanchez-Martinez, C.; Aragon, J.J. Analysis of phosphofructokinase subunits and isozymes in ascites tumor cells and its original tissue, murine mammary gland (1997), FEBS Lett., 409, 86-90.
[Jagannatha Rao 1999] Jagannatha Rao, G.S.; Cook, P.F.; Harris, B.G. Kinetic characterization of a T-state of Ascaris suum phosphofructokinase with heterotropic negative cooperativity by ATP eliminated (1999), Arch. Biochem. Biophys., 365, 335-343.
[Hansen 2000] Hansen, T.; Schonheit, P. Purification and properties of the first-identified, archaeal, ATP-dependent 6-phosphofructokinase, an extremely thermophilic non-allosteric enzyme, from the hyperthermophile Desulfurococcus amylolyticus (2000), Arch. Microbiol., 173, 103-109.
[Kimmel 2001] Kimmel, J.L.; Reinhart, G.D. Isolation of an individual allosteric interaction in tetrameric phosphofructokinase from Bacillus stearothermophilus (2001), Biochemistry, 40, 11623-11629.
[Ding 2001] Ding, Y.H.R.; Ronimus, R.S.; Morgan, H.W. Thermotoga maritima phosphofructokinases: expression and characterization of two unique enzymes (2001), J. Bacteriol., 183, 791-794.
[Alves 2001] Alves, A.M.; Euverink, G.J.; Santos, H.; Dijkhuizen, L. Different physiological roles of ATP- and PP(i)-dependent phosphofructokinase isoenzymes in the methylotrophic actinomycete Amycolatopsis methanolica (2001), J. Bacteriol., 183, 7231-7240.
[Hansen 2001] Hansen, T.; Schonheit, P. Sequence, expression, and characterization of the first archaeal ATP-dependent 6-phosphofructokinase, a non-allosteric enzyme related to the phosphofructokinase-B sugar kinase family, from the hyperthermophilic crenarchaeote Aeropyrum pernix (2001), Arch. Microbiol., 177, 62-69.
[Kirchberger 2002] Kirchberger, J.; Bar, J.; Schellenberger, W.; Dihazi, H.; Kopperschlager, G. 6-phosphofructokinase from Pichia pastoris: purification, kinetic and molecular characterization of the enzyme (2002), Yeast, 19, 933-947.
[Hansen 2002] Hansen, T.; Musfeldt, M.; Schonheit, P. ATP-dependent 6-phosphofructokinase from the hyperthermophilic bacterium Thermotoga maritima: characterization of an extremely thermophilic, allosterically regulated enzyme (2002), Arch. Microbiol., 177, 401-409.
[Keillor 2003] Keillor, J.W.; Lherbet, C.; Castonguay, R.; Lapierre, D.; Martinez-Oyanedel, J.; Fothergill-Gilmore, L.A.; Walkinshaw, M.D. Expression, purification, crystallization and preliminary crystallographic analysis of Trypanosoma brucei phosphofructokinase (2003), Acta Crystallogr. Sect. D, 59, 532-534.
[Fenton 2003] Fenton, A.W.; Paricharttanakul, N.M.; Reinhart, G.D. Identification of Substrate Contact Residues Important for the Allosteric Regulation of Phosphofructokinase from Escherichia coli (2003), Biochemistry, 42, 6453-6459.
[Zheng 1995] Zheng, R.L.; Kemp, R.G. Phosphofructo-1-kinase: role of charge neutralization in the active site (1995), Biochem. Biophys. Res. Commun., 214, 765-770.
[Li 1999] Li, Y.; Rivera, D.; Ru, W.; Gunasekera, D.; Kemp, R.G. Identification of allosteric sites in rabbit phosphofructo-1-kinase (1999), Biochemistry, 38, 16407-16412.
[Wang 1999] Wang, X.; Kemp, R.G. Identification of residues of Escherichia coli phosphofructokinase that contribute to nucleotide binding and specificity (1999), Biochemistry, 38, 4313-4318.
[Reuter 2000] Reuter, R.; Naumann, M.; Bar, J.; Haferburg, D.; Kopperschlager, G. Purification, molecular and kinetic characterization of phosphofructokinase-1 from the yeast Schizosaccharomyces pombe: evidence for an unusual subunit composition (2000), Yeast, 16, 1273-1285.
[Wang 2001] Wang, X.; Kemp, R.G. Reaction path of phosphofructo-1-kinase is altered by mutagenesis and alternative substrates (2001), Biochemistry, 40, 3938-3942.
[Kemp 2002] Kemp, R.G.; Gunasekera, D. Evolution of the allosteric ligand sites of mammalian phosphofructo-1-kinase (2002), Biochemistry, 41, 9426-9430.
[Mediavilla 2007] Mediavilla, D.; Meton, I.; Baanante, I.V. Purification and kinetic properties of 6-phosphofructo-1-kinase from gilthead sea bream muscle (2007), Biochim. Biophys. Acta, 1770, 706-715.
[Winkler 2007] Winkler, C.; Delvos, B.; Martin, W.; Henze, K. Purification, microsequencing and cloning of spinach ATP-dependent phosphofructokinase link sequence and function for the plant enzyme (2007), FEBS J., 274, 429-438.
[Mustroph 2007] Mustroph, A.; Sonnewald, U.; Biemelt, S. Characterisation of the ATP-dependent phosphofructokinase gene family from Arabidopsis thaliana (2007), FEBS Lett., 581, 2401-2410.
[Barcena 2007] Barcena, M.; Radermacher, M.; Baer, J.; Kopperschlaeger, G.; Ruiz, T. The structure of the ATP-bound state of S. cerevisiae phosphofructokinase determined by cryo-electron microscopy (2007), J. Struct. Biol., 159, 135-143.
[Marinho-Carvalho 2006] Marinho-Carvalho, M.M.; Zancan, P.; Sola-Penna, M. Modulation of 6-phosphofructo-1-kinase oligomeric equilibrium by calmodulin: formation of active dimers (2006), Mol. Genet. Metab., 87, 253-261.
[Benjamin 2007] Benjamin, S.; Radermacher, M.; Baer, J.; Edelmann, A.; Ruiz, T. Structures of S. pombe phosphofructokinase in the F6P-bound and ATP-bound states (2007), J. Struct. Biol., 159, 498-506.
[Borodina 2008] Borodina, I.; Siebring, J.; Zhang, J.; Smith, C.P.; van Keulen, G.; Dijkhuizen, L.; Nielsen, J. Antibiotic overproduction in Streptomyces coelicolor A3 2 mediated by phosphofructokinase deletion (2008), J. Biol. Chem., 283, 25186-25199.
[Marinho-Carvalho 2009] Marinho-Carvalho, M.M.; Costa-Mattos, P.V.; Spitz, G.A.; Zancan, P.; Sola-Penna, M. Calmodulin upregulates skeletal muscle 6-phosphofructo-1-kinase reversing the inhibitory effects of allosteric modulators (2009), Biochim. Biophys. Acta, 1794, 1175-1180.
[Nakamura 2010] Nakamura, N.; Mori, C.; Eddy, E.M. Molecular complex of three testis-specific isozymes associated with the mouse sperm fibrous sheath: Hexokinase 1 (HK1S), phosphofructokinase M (PFKMS), and glutathione-S-transferase, mu class, 5 (GSTM5) (2010), Biol. Reprod., 82, 504-515.
[Mediavilla 2008] Mediavilla, D.; Meton, I.; Baanante, I.V. Purification and kinetic characterization of 6-phosphofructo-1-kinase from the liver of gilthead sea bream (Sparus aurata) (2008), J. Biochem., 144, 235-244.
[Rivas-Pardo 2011] Rivas-Pardo, J.; Caniuguir, A.; Wilson, C.; Babul, J.; Guixe, V. Divalent metal cation requirements of phosphofructokinase-2 from E. coli. Evidence for a high affinity binding site for Mn2+ (2011), Arch. Biochem. Biophys., 505, 60-66.
[Brueser 2012a] Brueser, A.; Kirchberger, J.; Schoeneberg, T. Altered allosteric regulation of muscle 6-phosphofructokinase causes Tarui disease (2012), Biochem. Biophys. Res. Commun., 427, 133-137.
[Mosser 2012] Mosser, R.; Reddy, M.; Bruning, J.; Sacchettini, J.; Reinhart, G. Structure of the apo form of Bacillus stearothermophilus phosphofructokinase (2012), Biochemistry, 51, 769-775.
[Cabrera 2011] Cabrera, R.; Baez, M.; Pereira, H.M.; Caniuguir, A.; Garratt, R.C.; Babul, J. The crystal complex of phosphofructokinase-2 of Escherichia coli with fructose-6-phosphate: Kinetic and structural analysis of the allosteric ATP inhibition (2011), J. Biol. Chem., 286, 5774-5783.
[Brueser 2012b] Brueser, A.; Kirchberger, J.; Kloos, M.; Straeter, N.; Schoeneberg, T. Functional linkage of adenine nucleotide binding sites in mammalian muscle 6-phosphofructokinase (2012), J. Biol. Chem., 287, 17546-17553.
[Banaszak 2011] Banaszak, K.; Mechin, I.; Obmolova, G.; Oldham, M.; Chang, S.H.; Ruiz, T.; Radermacher, M.; Kopperschlaeger, G.; Rypniewski, W. The crystal structures of eukaryotic phosphofructokinases from bakers yeast and rabbit skeletal muscle (2011), J. Mol. Biol., 407, 284-297.
[Ronimus 2001] Ronimus, R.S.; Kawarabayasi, Y.; Kikuchi, H.; Morgan, H.W. Cloning, expression and characterisation of a Family B ATP-dependent phosphofructokinase activity from the hyperthermophilic crenarachaeon Aeropyrum pernix (2001), FEMS Microbiol. Lett., 202, 85-90.
[Kloos 2014] Kloos, M.; Brüser, A.; Kirchberger, J.; Schöneberg, T.; Sträter, N. Crystallization and preliminary crystallographic analysis of human muscle phosphofructokinase, the main regulator of glycolysis (2014), Acta Crystallogr. Sect. F, 70, 578-582.
[Kloos 2015] Kloos, M.; Brueser, A.; Kirchberger, J.; Schoeneberg, T.; Straeter, N. Crystal structure of human platelet phosphofructokinase-1 locked in an activated conformation (2015), Biochem. J., 469, 421-432.
[McGresham 2014] McGresham, M.S.; Lovingshimer, M.; Reinhart, G.D. Allosteric regulation in phosphofructokinase from the extreme thermophile Thermus thermophilus (2014), Biochemistry, 53, 270-278.
[Ramirez-Sarmiento 2015] Ramirez-Sarmiento, C.A.; Baez, M.; Zamora, R.A.; Balasubramaniam, D.; Babul, J.; Komives, E.A.; Guixe, V. The folding unit of phosphofructokinase-2 as defined by the biophysical properties of a monomeric mutant (2015), Biophys. J., 108, 2350-2361.
[Pickl 2014] Pickl, A.; Johnsen, U.; Archer, R.; Schönheit, P. Identification and characterization of 2-keto-3-deoxygluconate kinase and 2-keto-3-deoxygalactonate kinase in the haloarchaeon Haloferax volcanii (2014), FEMS Microbiol. Lett., 361, 76-83.
[Webb 2015] Webb, B.A.; Forouhar, F.; Szu, F.E.; Seetharaman, J.; Tong, L.; Barber, D.L. Structures of human phosphofructokinase-1 and atomic basis of cancer-associated mutations (2015), Nature, 523, 111-114.
[Le 2017] Le, S.B.; Heggeset, T.M.B.; Haugen, T.; Naerdal, I.; Brautaset, T. 6-Phosphofructokinase and ribulose-5-phosphate 3-epimerase in methylotrophic Bacillus methanolicus ribulose monophosphate cycle (2017), Appl. Microbiol. Biotechnol., 101, 4185-4200 .
[Zheng 2017] Zheng, L.; Liu, M.; Sun, J.; Wu, B.; He, B. Sodium ions activated phosphofructokinase leading to enhanced D-lactic acid production by Sporolactobacillus inulinus using sodium hydroxide as a neutralizing agent (2017), Appl. Microbiol. Biotechnol., 101, 3677-3687 .
[Whitaker 2016] Whitaker, A.; Reinhart, G. The effect of introducing small cavities on the allosteric inhibition of phosphofructokinase from Bacillus stearothermophilus (2016), Arch. Biochem. Biophys., 607, 1-6 .
[Tian 2018] Tian, T.; Wang, C.; Wu, M.; Zhang, X.; Zang, J. Structural insights into the regulation of Staphylococcus aureus phosphofructokinase by tetramer-dimer conversion (2018), Biochemistry, 57, 4252-4262 .
[Shakir 2020] Shakir, N.; Bibi, T.; Aslam, M.; Rashid, N. Biochemical characterization of a highly active ADP-dependent phosphofructokinase from Thermococcus kodakarensis (2020), J. Biosci. Bioeng., 129, 6-15 .
[Webb 2017] Webb, B.A.; Dosey, A.M.; Wittmann, T.; Kollman, J.M.; Barber, D.L. The glycolytic enzyme phosphofructokinase-1 assembles into filaments (2017), J. Cell Biol., 216, 2305-2313 .
[Kanai 2019c] Kanai, S.; Shimada, T.; Narita, T.; Okabayashi, K. Phosphofructokinase-1 subunit composition and activity in the skeletal muscle, liver, and brain of dogs (2019), J. Vet. Med. Sci., 81, 712-716 .